Model summarizing the regulation of MIR211 gene expression: MIR211 gene is nested within the TRMP1 transcript
The Paradoxical Behavior of microRNA-211 in Melanomas and Other Human Cancers. Animesh Ray, et al. Front Oncol. 2020;10:628367. PMC7897698, F1

A model summarizing the regulation of MIR211 gene expression: MIR211 gene is nested within the TRMP1 transcript. TRPM1 transcription is promoted by the transcription factor MITF, and the latter’s transcription is in turn regulated by the Notch signaling pathway via the expression of RBPJK. The DNA methyl transferase DNMT1 regulates the epigenetic state of TRPM1 gene via promoter methylation. MIR211 negatively regulates various genes, including MLANA, PRAME, RABB22A, KCNMA1, and BRN2. Simultaneously BRN2 gene product induces MIR211expression through an unknown mechanism. Apart from that, MIR211 expression also negatively regulated by pro-apoptotic protein BCL2 through MITF inhibition. The BRAFV600E mutation, a frequent driver mutation for melanoma, activates BRN2, which is negatively regulated by MIR211. EMT is Epithelial Mesenchymal Transition. The inset is a color-coded summary of salient mRNA expression patterns in different cell types related to melanoma formation (blue, MITF; orange, TRPM1; red, MIR211; green, BRN2). The Y-axis is an arbitrary scale of gene expression levels, used as a schematic representation of the salient points on how MIR211 expression varies in various cell types. See text for evidence regarding these circuits and the gene expression levels from the following sources (, , –). *Proposed negative regulation.

Automatic matches of the figure's words to Homo sapiens gene names (unchecked): MITF, BCL2, DNMT1, MIR211, TRPM1, PRAME, RAB22A, MLANA, KCNMA1
